Synm (MGI:MGI:2661187)
GO-CAM causal activity model. Organism: Mus musculus.

Annotated activities:
- Synm acts causally upstream of or within fast-twitch skeletal muscle fiber contraction [PMID 25567810]
- Synm has protein-macromolecule adaptor activity [GO_REF:0000008]
Other statements:
- Synm (located in Z disc) [GO_REF:0000008]
- Synm (located in intermediate filament) [GO_REF:0000008]
- Synm (located in membrane) [PMID 16817202]
- Synm (located in neurofilament cytoskeleton (part of spinal cord)) [PMID 16817202]
- Synm (located in sarcolemma (part of tibialis anterior)) [PMID 25567810]